methyl-accepting chemotaxis protein III, ribose and galactose sensor receptor
KEGG ortholog K05876
Symbol: trg

[Pathways]
Two-component system (map02020)
Bacterial chemotaxis (map02030)

[Functional classification]
KEGG Orthology (KO) > Brite Hierarchies > Protein families: signaling and cellular processes > Bacterial motility proteins
Bacterial motility proteins > Flagellar system > Chemotaxis proteins > MCPs

[Genes in model organisms]
Escherichia coli K-12 MG1655: trg

[Cross-references]
COG: COG0840

[References]
Bollinger J et al. Structure of the Trg protein: Homologies with and differences from other sensory transducers of Escherichia coli. Proc Natl Acad Sci U S A 81:3287-91 (1984) PMID:6374654
